Organism: Saccharomyces cerevisiae S288C
EC: 4.2.1.3

Function
Catalyzes the isomerization of citrate to isocitrate via cis-aconitate, a step in the citric acid cycle. Can also provide minor contributions to the reversible dehydration of (R)-homocitrate to cis-homoaconitate, a step in the alpha-aminoadipate pathway for lysine biosynthesis. Plays also an essential role in mtDNA maintenance. May directly protect mtDNA from accumulation of point mutations and ssDNA breaks as a component of mitochondrial nucleoids, or by preventing accumulation of iron citrate thereby alleviating its detrimental effects in mitochondria.

Reactions catalysed
Citric acid => Water + cis-Aconitic acid
cis-Aconitic acid + Water => D-threo-Isocitric acid

Enzyme or complex: aconitate hydratase (ACO1, UniProt P19414)